FBXO42 (Homo sapiens): relations recorded in Comparative Toxicogenomics Database
This database curates links between chemicals and genes. Its gene-to-gene pairs are inferred by rule, often only because both genes are linked to the same chemical, so the cited papers may not show a direct effect.

FBXO42 has its state changed by AQP7 [PMID 11972053, 32406909]; AQP9 [PMID 11972053, 19341753, 32406909]; AS3MT [PMID 28537708, 32406909]; CTSL [PMID 23968587, 32406909]; GSTO1 [PMID 16930657, 32406909]; PNP [PMID 12928150, 19248796, 32406909]; SLCO1B1 [PMID 16479312, 32406909].
FBXO42 is affected by FR900359 [PMID 37730182]; Lactic Acid [PMID 30851411]; arsenite(3-) [PMID 32406909]; benzo[a]pyrene [PMID 27901495]; bisphenol A [PMID 21786754, 25181051, 30903817]; coumarin [PMID 35688186]; cyclosporin A [PMID 20106945, 25562108, 27989131]; dexamethasone [PMID 25047013]; doxorubicin [PMID 29803840]; formaldehyde [PMID 23649840]; paracetamol [PMID 29067470, 33387578]; sodium arsenite [PMID 28589171]; sulindac [PMID 11906190]; sunitinib [PMID 31533062]; valproic acid [PMID 25979313, 29154799]; vorinostat [PMID 27188386].
FBXO42 is in a complex with G3BP1.